EYA2 (Homo sapiens): relations recorded in HumanCyc
These relations were computed from reaction records, so a cited paper may support only one of the underlying steps.

EYA2 catalyses a step that precedes the step catalysed by SELENOO [PMID 30270044]; TPST1 [PMID 9501187]; TPST2.